3-amino-5-hydroxybenzoate synthase
Rhea reaction RHEA:35771

Enzyme classification: EC 4.2.1.144, 3-amino-5-hydroxybenzoate synthase
Equation: 5-deoxy-5-amino-3-dehydroshikimate = 3-amino-5-hydroxybenzoate + H2O + H(+)
Left side:
- 5-deoxy-5-amino-3-dehydroshikimate [5-amino-5-deoxy-3-dehydroshikimic acid zwitterion]: CHEBI:71963; formula C7H9NO4, charge 0; SMILES [NH3+][C@@H]1CC(C(=O)[O-])=CC(=O)[C@H]1O
Right side:
- 3-amino-5-hydroxybenzoate: CHEBI:71959; formula C7H6NO3, charge -1; SMILES Nc1cc(O)cc(C(=O)[O-])c1
- H2O [water]: CHEBI:15377; formula H2O, charge 0; SMILES O
- H(+) [hydron]: CHEBI:15378; formula H, charge 1; SMILES [H+]
Reaction SMILES (left to right): [NH3+][C@@H]1CC(C(=O)[O-])=CC(=O)[C@H]1O>>NC1=CC(C(=O)[O-])=CC(O)=C1.[H]O[H].[H+]
Status: approved, chemically balanced.
Cross-references: MetaCyc RXN-9587; KEGG R06595

Enzymes curated in Swiss-Prot (1 proteins, 1 organisms):
- Amycolatopsis mediterranei (strain S699) (Nocardia mediterranei): rifK, 3-amino-5-hydroxybenzoate synthase (O52552; experimental; PMID:21081954, PMID:9497318)

Literature: PMID:9497318, PMID:10433690
